Bdkrb2
Organism: Mus musculus
Protein name: B2 bradykinin receptor

Ligands in cell-cell communication lists:
Kng1 (Kininogen-1): listed by Cain 2020, CellChatDB v2, ConnectomeDB2025, Ding 2016, LIANA mouse consensus, NicheNet v1, OmniPath ligrecextra, Yuzwa 2016; BRADYKININ signalling; secreted signaling; KEGG: mmu04080; inferred from the human pair; stimulation; PMID 34518695, 35132089, 8302267, 8063797, 9203620, 28966616
Ace (Angiotensin-converting enzyme): listed by Baccin 2020, Cain 2020, ConnectomeDB2025, LIANA mouse consensus, OmniPath ligrecextra, Skelly 2018; inferred from the human pair; secreted ligand; curators' verdict: not expressed; PMID 10748135, 17077303
Kng2: listed by Baccin 2020, CellChatDB v2, LIANA mouse consensus; BRADYKININ signalling; secreted signaling; KEGG: mmu04080; secreted ligand; curators' verdict: not expressed; PMID 8063797, 8302267, 9203620
A0A338P7D0: listed by OmniPath ligrecextra; stimulation; PMID 8302267, 8063797, 9203620, 35132089, 34518695, 28966616
Agt (Angiotensinogen): listed by NicheNet v1; predicted
Anxa1 (Annexin A1): listed by NicheNet v1; predicted
Apln (Apelin): listed by NicheNet v1; predicted
App (Amyloid-beta precursor protein): listed by NicheNet v1; predicted
Avp (Vasopressin-neurophysin 2-copeptin): listed by NicheNet v1; predicted
C3 (Complement C3): listed by NicheNet v1; predicted
Cck (Cholecystokinin): listed by NicheNet v1; predicted
Ccl19 (C-C motif chemokine 19): listed by NicheNet v1; predicted
Ccl20 (C-C motif chemokine 20): listed by NicheNet v1; predicted
Ccl21a (C-C motif chemokine 21a): listed by NicheNet v1; predicted
Ccl25 (C-C motif chemokine 25): listed by NicheNet v1; predicted
Ccl28 (C-C motif chemokine 28): listed by NicheNet v1; predicted
Ccl5 (C-C motif chemokine 5): listed by NicheNet v1; predicted
Cort (Cortistatin): listed by NicheNet v1; predicted
Cxcl1 (Growth-regulated alpha protein): listed by NicheNet v1; predicted
Cxcl10 (C-X-C motif chemokine 10): listed by NicheNet v1; predicted
Cxcl11 (C-X-C motif chemokine 11): listed by NicheNet v1; predicted
Cxcl12 (Stromal cell-derived factor 1): listed by NicheNet v1; predicted
Cxcl13 (C-X-C motif chemokine 13): listed by NicheNet v1; predicted
Cxcl16 (C-X-C motif chemokine 16): listed by NicheNet v1; predicted
Cxcl2 (C-X-C motif chemokine 2): listed by NicheNet v1; predicted
Cxcl5 (C-X-C motif chemokine 5): listed by NicheNet v1; predicted
Cxcl9 (C-X-C motif chemokine 9): listed by NicheNet v1; predicted
Edn1 (Endothelin-1): listed by NicheNet v1; predicted
Edn2 (Endothelin-2): listed by NicheNet v1; predicted
Edn3 (Endothelin-3): listed by NicheNet v1; predicted
F2 (Prothrombin): listed by NicheNet v1; predicted
Gal (Galanin peptides): listed by NicheNet v1; predicted
Gast (Gastrin): listed by NicheNet v1; predicted
Gcg (Pro-glucagon): listed by NicheNet v1; predicted
Ghrl (Appetite-regulating hormone): listed by NicheNet v1; predicted
Gm13306: listed by NicheNet v1; predicted
Gnrh1 (Progonadoliberin-1): listed by NicheNet v1; predicted
Grp (Gastrin-releasing peptide): listed by NicheNet v1; predicted
Hc: listed by NicheNet v1; predicted
Hcrt (Hypocretin neuropeptide precursor): listed by NicheNet v1; predicted
Hebp1 (Heme-binding protein 1): listed by NicheNet v1; predicted
Insl5 (Insulin-like peptide INSL5): listed by NicheNet v1; predicted
Kiss1 (Metastasis-suppressor KiSS-1): listed by NicheNet v1; predicted
Nmb (Neuromedin-B): listed by NicheNet v1; predicted
Nms (Neuromedin-S): listed by NicheNet v1; predicted
Nmu (Neuromedin-U): listed by NicheNet v1; predicted
Npb (Neuropeptide B): listed by NicheNet v1; predicted
Npff (Pro-FMRFamide-related neuropeptide FF): listed by NicheNet v1; predicted
Nps (Neuropeptide S): listed by NicheNet v1; predicted
Npw: listed by NicheNet v1; predicted
Npy (Pro-neuropeptide Y): listed by NicheNet v1; predicted
Nts (Neurotensin/neuromedin N): listed by NicheNet v1; predicted
Oxt (Oxytocin-neurophysin 1): listed by NicheNet v1; predicted
Pdyn (Proenkephalin-B): listed by NicheNet v1; predicted
Penk (Proenkephalin-A): listed by NicheNet v1; predicted
Pf4 (Platelet factor 4): listed by NicheNet v1; predicted
Pmch (Pro-MCH): listed by NicheNet v1; predicted
Pnoc (Prepronociceptin): listed by NicheNet v1; predicted
Pomc (Pro-opiomelanocortin): listed by NicheNet v1; predicted
Ppbp: listed by NicheNet v1; predicted
Ppy (Pancreatic polypeptide prohormone): listed by NicheNet v1; predicted
Prok1 (Prokineticin-1): listed by NicheNet v1; predicted
Prok2 (Prokineticin-2): listed by NicheNet v1; predicted
Pyy (Peptide YY): listed by NicheNet v1; predicted
Qrfp (Orexigenic neuropeptide QRFP): listed by NicheNet v1; predicted
Rln3 (Relaxin-3): listed by NicheNet v1; predicted
Saa1 (Serum amyloid A-1 protein): listed by NicheNet v1; predicted
Sst (Somatostatin): listed by NicheNet v1; predicted
Tac1 (Protachykinin-1): listed by NicheNet v1; predicted
Tac2: listed by NicheNet v1; predicted
Trh (Pro-thyrotropin-releasing hormone): listed by NicheNet v1; predicted
Uts2 (Urotensin-2): listed by NicheNet v1; predicted
Uts2b (Urotensin-2B): listed by NicheNet v1; predicted
Xcl1 (Lymphotactin): listed by NicheNet v1; predicted